# Replacement of cofactor BH4 for deficient QDPR
KEGG network element N10019, Homo sapiens
Type: Drug target

Definition
[QDPR*//BH4] Sapropterin -> BH4

Steps
Step 1: [QDPR*//BH4] Sapropterin ([N00706] Sapropterin dihydrochloride (USAN)) leads to BH4 (Tetrahydrobiopterin).

Variants
* 5860v1  QDPR deficiency

Perturbants
* D01798  Sapropterin dihydrochloride

Metabolites
* Tetrahydrobiopterin (C00272)

Genes
* QDPR; quinoid dihydropteridine reductase (GeneID 5860)

Network maps
* Phenylalanine and tyrosine metabolism (nt06016)
